# PUMA-Bcl-xL complex, DNA-damage induced
Organism: Mus musculus
Source: CORUM 5.0

Subunits:
- Bbc3
- Bcl2l1